Diagram showing the different biofarming alternatives used instead of AN chemical synthesis
Molecular Farming in Artemisia annua, a Promising Approach to Improve Anti-malarial Drug Production. Giuseppe Pulice, et al. Front Plant Sci. 2016;7:329. PMC4796020, F3

Diagram showing the different biofarming alternatives used instead of AN chemical synthesis. (1) Use of genetically modified, fast growing organisms, such as Escherichia coli and Saccharomyces cerevisiae, for AN production. (2) Nicotiana tabacum used as a model plant for molecular farming. (3) Plant endogenous factors, such as phytohormones and external abiotic factors, positively affect both trichome proliferation and artemisinin biosynthesis. (4) Crop-breeding and vegetative propagation used to obtain tissue with higher AN content (5) Use of transcription factors, that positively regulate artemisinin pathway, as an approach for increasing the amount of this molecule in the plant. (6) Metabolic engineering of overexpressing endogenous enzymes of terpenoid biosynthesis in A. annua. The artemisinin biosynthetic pathway occurs exclusively in the glandular trichomes of A. annua plant. Despite AN biosynthesis utilizes carbon mainly from the mevalonate pathway in the cytosol, Farnesyl diphosphate (FPP), AN precursor, is partially synthetized in the plastid through a non-mevalonate pathway. Therefore, redirection of the mevalonate pathway away from the cytosol, to plastid compartments, such as chloroplasts and mitochondria, may be a novel approach for increasing significantly AN production.

Text mining of the figure suggests these Homo sapiens genes: IDH1, IDH2, FASTK, FOXD3-AS1, MTCO2P12, ALDH1A1, TNFSF14, AN
